Organism: Mus musculus

Receptors in cell-cell communication lists:
Ifnar1 (Interferon alpha/beta receptor 1): listed by Cain 2020
Ifnar1+Ifnar2: listed by CellChatDB v2; IFN-I signalling; secreted signaling; KEGG: mmu04060
Ifnar2 (Interferon alpha/beta receptor 2): listed by Cain 2020

Ligand: Ifna14